orantinib
Homo sapiens, Comparative Toxicogenomics Database, MeSH C412603

Interactions in context:
- orantinib results in decreased phosphorylation of and results in decreased activity of FGFR1 protein (PMID 16144927)
- orantinib results in decreased phosphorylation of and results in decreased activity of KDR protein (PMID 16144927)
- orantinib results in decreased phosphorylation of and results in decreased activity of KIT protein (PMID 16144927)
- orantinib results in decreased phosphorylation of and results in decreased activity of PDGFRB protein (PMID 16144927)

Effects on cell and tissue processes:
- orantinib results in decreased angiogenesis (PMID 21517068)
- orantinib results in decreased cell population proliferation (PMID 21517068)
- orantinib results in decreased cellular metabolic process, in Hep G2 Cells (PMID 36617552)
- orantinib results in decreased cellular metabolic process, in Hepatocytes, Cell Line, Tumor (PMID 36617552)
- orantinib results in increased negative regulation of cell population proliferation, in Brain, Pericytes (PMID 35443205)
